Enzyme: Transferred to 3.6.1.72
EC 3.1.12.2
Class: Hydrolases > Acting on ester bonds > Exodeoxyribonucleases producing 3'-phosphomonoesters

[Comment]
Transferred entry: DNA-3-diphospho-5-guanosine diphosphatase. Now EC 3.6.1.72, DNA-3-diphospho-5-guanosine diphosphatase

[History]
EC 3.1.12.2 created 2017, deleted 2019
